MNXR173637: R09055

Reaction: Bacteriochlorophyllide a = 3-Hydroxyethylbacteriochlorophyllide a
Not balanced or not checked.
Compounds:
- Bacteriochlorophyllide a (MNXM726543; keggC:C18155), C35H36MgN4O6, charge 0, SMILES CCC1C2=N/C(=C\C3=C(C(C)=O)C(C)=C4/C=C5\N=C(C6=C7C(=C(C)/C(=C/2)N7[Mg]N43)C(=O)[C@@H]6C(=O)OC)[C@@H](CCC(=O)O)[C@@H]5C)C1C
- 3-Hydroxyethylbacteriochlorophyllide a (MNXM740451; keggC:C18153), C35H38MgN4O6, charge 0, SMILES CCC1C2=N/C(=C\C3=C(C(C)O)C(C)=C4/C=C5\N=C(C6=C7C(=C(C)/C(=C/2)N7[Mg]N43)C(=O)[C@@H]6C(=O)OC)[C@@H](CCC(=O)O)[C@@H]5C)C1C
EC numbers: 1.-.-.-

The same reaction in each source database:
- ModelSEED rxn15925 (R09055): 3-Hydroxyethylbacteriochlorophyllide a = 2 H+ + Bacteriochlorophyllide a
